# Aqp4-Dag1-Dmd-Snta1 complex
Organism: Rattus norvegicus
Source: CORUM 5.0

Subunits:
Aqp4
Dag1
Dmd
Snta1